ADAM10: pathway-derived functional interactions
Reactome functional interaction network. Organism: Homo sapiens.

- ADAM10 acts on [activation, catalysis] APP, CDH1, DLL1, NOTCH1.
- ADAM10 acts on [activation] CDH2, CTNNA1, CTNNB1, CTNND1, DTX1, JUP.
- ADAM10 acts on [catalysis] COL17A1, DLL4, EGF, JAG1, JAG2, NOTCH2, NOTCH3, NOTCH4, RPS27A, UBA52, UBB, UBC.
- ADAM10 acts on and is acted on by [activation, catalysis, same complex, shared input] FAM20C.
- ADAM10 is acted on by [activation] FAM20A.
- ADAM10 is functionally linked, without direction, to [same complex, shared input] TSPAN14, TSPAN15, TSPAN33, TSPAN5.
- ADAM10 is functionally linked, without direction, to [same complex] EFNA1, EFNA2, EFNA3, EFNA4, EFNA5, EPHA1, EPHA10, EPHA2, EPHA3, EPHA4, EPHA5, EPHA6, EPHA7, EPHA8.
- ADAM10 is functionally linked, without direction, to [same reaction] KIAA1149.